Reaction: 3'-Phosphoadenylyl sulfate + GlcNAcbeta1-6[Galbeta1-3]GalNAc-pNP <-> Unknown + Adenosine 3',5'-bisphosphate (SABIO-RK)

Homo sapiens: Sulfotransferases (EC 2.8.2), CHST4 (Q8NCG5). Source: Specificities of N-acetylglucosamine-6-O-sulfotransferases in relation to L-selectin ligand synthesis and tumor-associated enzyme expression (PMID 11726653).
  - GlcNAcbeta1-6[Galbeta1-3]GalNAc-pNP + 3'-Phosphoadenylyl sulfate => Unknown + Adenosine 3',5'-bisphosphate; recombinant; pH 7.5, 30 °C; concentration(GlcNAcbeta1-6[Galbeta1-3]GalNAc-pNP) 0.001 M, concentration(3'-Phosphoadenylyl sulfate) 7.5e-06 M, Km(GlcNAcbeta1-6[Galbeta1-3]GalNAc-pNP) 0.00041 M
Homo sapiens: Sulfotransferases (EC 2.8.2), CHST5 (Q9GZS9). Source: Specificities of N-acetylglucosamine-6-O-sulfotransferases in relation to L-selectin ligand synthesis and tumor-associated enzyme expression (PMID 11726653).
  - GlcNAcbeta1-6[Galbeta1-3]GalNAc-pNP + 3'-Phosphoadenylyl sulfate => Adenosine 3',5'-bisphosphate + Unknown; recombinant; pH 7.5, 30 °C; Km(3'-Phosphoadenylyl sulfate) 1.4e-05 M, Km(GlcNAcbeta1-6[Galbeta1-3]GalNAc-pNP) 0.0002 M, concentration(3'-Phosphoadenylyl sulfate) 7.5e-06 M, concentration(GlcNAcbeta1-6[Galbeta1-3]GalNAc-pNP) 0.001 M
Homo sapiens: Sulfotransferases (EC 2.8.2), CHST2 (Q9Y4C5). Source: Specificities of N-acetylglucosamine-6-O-sulfotransferases in relation to L-selectin ligand synthesis and tumor-associated enzyme expression (PMID 11726653).
  - 3'-Phosphoadenylyl sulfate + GlcNAcbeta1-6[Galbeta1-3]GalNAc-pNP => Adenosine 3',5'-bisphosphate + Unknown; recombinant; pH 7.5, 30 °C; concentration(3'-Phosphoadenylyl sulfate) 7.5e-06 M, concentration(GlcNAcbeta1-6[Galbeta1-3]GalNAc-pNP) 0.001 M, Km(GlcNAcbeta1-6[Galbeta1-3]GalNAc-pNP) 0.00041 M